WAY-600
Type: chemical
Organism: Homo sapiens
Identifier: CID:25229526

Targets:
1. WAY-600 (chemical) down-regulates MTOR by chemical inhibition. Other